EC 3.1.3.26: 4-phytase (BRENDA) (part 11 of 14)

Temperature optimum:
- 25 °C; Klebsiella aerogenes [Vohra 2003]
- 30 °C (assay at); Pediococcus pentosaceus [Cizeikiene 2015]
- 35-40 °C; Zea mays [Hubel 1996]
- 36 °C (assay at); Oryza sativa Japonica Group [Dionisio 2011]
- 37 °C (assay at); Debaryomyces castellii, Brevundimonas sp. Gc-2-c, Escherichia coli, Yersinia rohdei, Yersinia pestis, Papiliotrema laurentii, Phaseolus vulgaris, Aspergillus niger, Peniophora lycii, Pectobacterium wasabiae, Bacillus subtilis, Yersinia kristensenii [Ragon 2008, Huang 2009, Kim 2008, Huang 2008, Pavlova 2008, Oomah 2008, Ullah 2008a, Correia 2008, Shao 2008, Farhat 2008, Niu 2017]
- 38 °C; Avena sativa [Greiner 1999]
- 40 °C; Pseudomonas sp., Aspergillus carneus, Pseudomonas syringae, Papiliotrema laurentii, Priestia aryabhattai [Vohra 2003, Cho 2003, Pavlova 2008, Pal Roy 2017]
- 40 °C (recombinant enzyme); uncultured bacterium [Tan 2016]
- 40 °C (without 10 mM CaCl2); Bacillus sp. (in: Bacteria) [Fu 2008]
- 40 °C (without Ca2+); Bacillus sp. (in: Bacteria) [Choi 2001]
- 40-45 °C; Ceriporia sp., Trametes pubescens [Lassen 2001]
- 45 °C; Secale cereale, Oryza sativa, Lactobacillus amylovorus, Penicillium caseoicolum, Triticum aestivum, uncultured bacterium [Greiner 1998, Yoshida 1975, Vohra 2003, Bohn 2007, Tan 2015]
- 45 °C (mutants G73R, G73T, G73Y, and G73D); Escherichia coli [Fu 2011]
- 45-55 °C; Burkholderia sp. a13(2014) [Graminho 2015]
- 50 °C; Brassica sp., Phaseolus vulgaris, Brassica rapa subsp. oleifera, Agrocybe pediades, Citrobacter braakii, Enterobacter sp., Bifidobacterium animalis, Aspergillus japonicus, Aspergillus niger, Pectobacterium wasabiae, Cyberlindnera fabianii, Rhodotorula mucilaginosa, Penicillium chrysogenum [Houde 1990, Lolas 1977, Mahajan 1997, Lassen 2001, Kim 2003, Vohra 2003, Oh 2007, Promdonkoy 2009, Shao 2008, Watanabe 2009, Yu 2015, Ribeiro Correa 2015]
- 50 °C (assay at); Bifidobacterium pseudocatenulatum, Bifidobacterium longum subsp. infantis [Garcia-Mantrana 2016]
- 50 °C (enzyme expressed from synthetic gene encoding Peniophora lycii phytase and expressed in methylotrophic yeast Pichia pastoris); Peniophora lycii [Xiong 2006]
- 50 °C (enzyme from PII fraction); Hordeum vulgare [Sung 2005]
- 50 °C (isoenzyme I and II); Brassica napus [Kim 1987]
- 50 °C (phytase LP11, LP12 and LP2); Lupinus albus [Greiner 2002]
- 50 °C (wild-type and mutant enzymes); Escherichia coli [Fakhravar 2018]
- 50 °C (wild-type enzyme and mutants G73E and G73L); Escherichia coli [Fu 2011]
- 50-55 °C; Peniophora lycii, Selenomonas ruminantium [Lassen 2001, Vohra 2003]
- 52-55 °C; Aspergillus niger [Vats 2005]
- 53 °C; Aspergillus carbonarius [Vohra 2003]
- 55 °C; Escherichia coli, Glycine max, Zea mays, Bacillus subtilis, Klebsiella oxytoca, Rhizopus microsporus var. oligosporus, Penicillium simplicissimum, Yersinia intermedia, Citrobacter amalonaticus, Yersinia rohdei, Yersinia pestis, Bacillus sp. (in: Bacteria), Yersinia kristensenii, Penicillium oxalicum, Hordeum vulgare [Greiner 1993, Gibson 1988, Laboure 1993, Tye 2002, Vohra 2003, Tseng 2000, Huang 2006, Elkhalil 2007, Luo 2007, Huang 2008, Rao 2008, Farhat 2008, Ariza 2013, Kim 2015, Holme 2017, Lee 2015]
- 55 °C (enzyme from PI fraction); Hordeum vulgare [Sung 2005]
- 55 °C (recombinant His-tagged enzyme); Prevotella ruminicola [Mootapally 2016]
- 55 °C (recombinant enzyme. The enzyme may be a 3-phytase, EC 3.1.3.8, or a 6-phytase, EC 3.1.3.26. The product of the hydrolysis of myo-inositol hexakisphosphate i.e. myo-inositol 1,2,3,4,5-pentakisphosphate or myo-inositol 1,3,4,5,6-pentakisphosphate has not been identified); Escherichia coli [Lee 2005]
- 55 °C (strain 92); Aspergillus niger [Vohra 2003]
- 55-60 °C; Lilium longiflorum, Ceriporia sp. [Scott 1986, Lassen 2001]
- 57 °C; Vigna radiata var. radiata [Mandal 1972]
- 58 °C; Aspergillus fumigatus, Aspergillus ficuum, Peniophora lycii, Glycine max [Ullah 2000, Ullah 2003a, Ullah 2003b, Hegeman 2001]
- 58 °C (assay at); Aspergillus niger [Ullah 2008b]
- 58 °C (native and recombinant enzyme); Aspergillus ficuum [Ullah 2002]
- 58 °C (strain NRRL 3135); Aspergillus niger [Vohra 2003]
- 60; Wickerhamomyces anomalus [Vohra 2001]
- 60 °C; Glycine max, Klebsiella aerogenes, Neurospora sp., Wickerhamomyces anomalus, Hanseniaspora valbyensis, Debaryomyces castellii, Bacillus subtilis, Thermothelomyces heterothallicus, Enterobacter sp. ACSS, Loigolactobacillus coryniformis [Sutardy; Buckle 1986, Vohra 2003, Ragon 2008, Fu 2008, Singh 2008, Chanderman 2016, Demir 2018]
- 60 °C (alkaline and acid phytase); Rattus norvegicus [Ramakrishnan 1979]
- 60 °C (in presence of 10 mM CaCl2); Bacillus sp. (in: Bacteria) [Choi 2001]
- 60 °C (mutant G73S); Escherichia coli [Fu 2011]
- 60 °C (recombinant enzyme); Shigella sp. CD2 [Pal Roy 2016]
- 60 °C (with 10 mM CaCl2); Bacillus sp. (in: Bacteria) [Fu 2008]
- 60-65 °C; Lachancea thermotolerans [Vohra 2003]
- 65 °C; Bacillus licheniformis, Aspergillus niger, Candida tropicalis, [Candida] intermedia, Rhizopus microsporus var. oligosporus, Triticum aestivum, Hordeum vulgare, Kodamaea ohmeri, Hafnia alvei [Tye 2002, Casey 2003, Vohra 2003, Casey 2004, Dionisio 2007, Li 2008, Ariza 2013]
- 70 °C; Bacillus sp. (in: Bacteria), Aspergillus terreus, Clavispora lusitaniae, Sporolactobacillus laevolacticus [Vohra 2003, Fu 2008]
- 70-75 °C; Cyberlindnera rhodanensis [Vohra 2003]
- 75-80 °C; Schwanniomyces occidentalis, Blastobotrys adeninivorans, Scheffersomyces spartinae [Vohra 2003]

Temperature range:
- a cold-adapted phytase; Rhodotorula mucilaginosa [Yu 2015]
- 10-40 °C (the enzyme exhibits markedly higher activity at low temperature with retention of 65% and 43% of the optimum activity at reaction temperature 25°C and 10°C, respectively); Priestia aryabhattai [Pal Roy 2017]
- 10-80 °C (and below, activity profile overview, recombinant enzymes); Shigella sp. CD2 [Pal Roy 2016]
- 20-50 °C (20°C: about 30% of maximal activity, 50°C: about 45% of maximal activity); Pseudomonas syringae [Cho 2003]
- 20-60 °C (20°C: about 55% of maximal activity, 60°C: about 75% of maximal activity); Oryza sativa [Yoshida 1975]
- 20-60 °C (activity range, profile overview); Burkholderia sp. a13(2014) [Graminho 2015]
- 20-75 °C (20°C: about 30% of maximal activity, 75°C: about 40% of maximal activity); Aspergillus fumigatus [Ullah 2000]
- 20-75 °C (20°C: about 30% of maximal activity, 75°C: about 40% of maximal activity, reaction with phytate); Aspergillus fumigatus [Ullah 2000]
- 20-80 °C (activity range of wild-type and mutant enzyme, profile overview); Escherichia coli [Fakhravar 2018]
- 25-55 °C (over 50% of maximal activity within this range, maximal activity at 50°C, inactive at 60°C); Rhodotorula mucilaginosa [Yu 2015]
- 25-60 °C (25°C: about 45% of maximal activity, 60°C: about 35% of maximal activity); Citrobacter braakii [Kim 2003]
- 25-70 °C; Bacillus sp. (in: Bacteria) [Rao 2008]
- 25-70 °C (activity range, profile overview); Penicillium oxalicum, Prevotella ruminicola [Kim 2015, Mootapally 2016]
- 30-55 °C (activity at 30°C is 10times lower than at 55°C); Triticum aestivum [Leenhardt 2005]
- 30-70 °C (activity range, profile overview); uncultured bacterium [Tan 2015]
- 30-70 °C (activity range, recombinant enzyme, maximal activity at 50°C, 64% at 40°C); Penicillium chrysogenum [Ribeiro Correa 2015]
- 30-80 °C (30°C: about 40% of maximal activity, 80°C: about 55% of maximal activity, presence of 10 mM CaCl2); Bacillus sp. (in: Bacteria) [Choi 2001]
- 33-63 °C (33°C: about 40% of maximal activity, 63°C: about 70% of maximal activity); Peniophora lycii [Ullah 2003a]
- 34-62 °C (34°C: about 55% of maximal activity, 62°C: about 75% of maximal activity); Glycine max [Hegeman 2001]
- 35-50 °C; Papiliotrema laurentii [Pavlova 2008]
- 35-58 °C (35°C: about 50% of maximal activity, 58°C: optimum, 68°C: enzyme is completely inactive, recombinant enzyme); Aspergillus ficuum [Ullah 2002]
- 35-60 °C (35°C: enzyme from PI fraction shows about 40% of maximal activity, enzyme from PII fraction shows about 45% of maximal activity, 50°C: enzyme from PII fraction shows about 50% of maximal activity, 60°C, enzyme PI fraction shows about 40% of maximal activity, enzyme from PII fraction shows about 10% of maximal activity); Hordeum vulgare [Sung 2005]
- 37-65 °C (37°C: about 35% of maximal activity, 65°C: 60-80% of maximal activity, recombinant enzyme from different expression systems. The enzyme may be a 3-phytase, EC 3.1.3.8, or a 6-phytase, EC 3.1.3.26. The product of the hydrolysis of myo-inositol hexakisphosphate i.e. myo-inositol 1,2,3,4,5-pentakisphosphate or myo-inositol 1,3,4,5,6-pentakisphosphate has not been identified); Escherichia coli [Lee 2005]
- 37-65 °C (37°C: about 40% of maximal activity, 65°C: about 40% of maximal activity); Bacillus subtilis [Tye 2002]
- 37-75 °C (37°C: about 65% of maximal activity, 75°C: about 45% of maximal activity); Rhizopus microsporus var. oligosporus [Casey 2004]
- 38-58 °C (38°C: about 40% of maximal activity, 58°Coptimal activity, 70°C: no activity, reaction with phytate, recombinant enzyme); Aspergillus ficuum [Ullah 2003b]
- 40-65 °C (45°C: about 45% of maximal activity, 65°C: about 45% of maximal activity, enzyme expressed from synthetic gene encoding Peniophora lycii phytase and expressed in methylotrophic yeast Pichia pastoris); Peniophora lycii [Xiong 2006]
- 40-70 °C (about 50% of maximal activity at 40°C and at 70°C); Glycine max [Sutardy; Buckle 1986]
- 40-80 °C (activity range); Enterobacter sp. ACSS [Chanderman 2016]
- 45-60 °C (45°C: about 60% of maximal activity); Zea mays [Laboure 1993]
- 45-65 °C (45°C: about 65% of maximal activity, 65°C: about 30% of maximal activity. The enzyme may be a 3-phytase, EC 3.1.3.8, or a 6-phytase, EC 3.1.3.26. The product of the hydrolysis of myo-inositol hexakisphosphate i.e. myo-inositol 1,2,3,4,5-pentakisphosphate or myo-inositol 1,3,4,5,6-pentakisphosphate has not been identified); Aspergillus niger [Vats 2005]
- 45-70 °C (45°C: 45% of maximal activity, 70°C: about 55% of maximal activity); Bacillus licheniformis [Tye 2002]
- 45-75 °C (45°C: about 45% of maximal activity, 75°C: about 50% of maximal activity); Aspergillus niger [Casey 2003]
- 57-65 °C (57°C: maximal activity, 65°C: about 35% of maximal activity); Vigna radiata var. radiata [Mandal 1972]

pI:
- 3.58 (isoelectric focusing); Trametes pubescens [Lassen 2001]
- 3.6 (isoelectric focusing); Peniophora lycii [Hoiberg-Nielsen 2006]
- 3.61 (isoelectric focusing); Peniophora lycii [Lassen 2001]
- 3.8 (isoelectric focusing); Aspergillus niger [Vats 2006]
- 4.33 (sequence calculation); Rhodotorula mucilaginosa [Yu 2015]
- 4.35 (calculation from amino acid sequence); Peniophora lycii [Lassen 2001]
- 4.4 (calculation from amino acid sequence); Trametes pubescens [Lassen 2001]
- 4.64 (calculation from amino acid sequence); Ceriporia sp. [Lassen 2001]
- 4.94; Aspergillus ficuum, Peniophora lycii [Ullah 2000, Ullah 2003a]
- 5 (calculation from amino acid sequence); Agrocybe pediades [Lassen 2001]
- 5 (two-dimensional electrophoresis); Bacillus subtilis [Tye 2002]
- 5.1 (two-dimensional electrophoresis); Bacillus licheniformis [Tye 2002]
- 5.8 (isoelectric focusing); Penicillium simplicissimum [Tseng 2000]
- 6.4 (calculation from amino acid sequence); Ceriporia sp. [Lassen 2001]
- 6.8 (isoelectric focusing); Bacillus sp. (in: Bacteria) [Choi 2001]
- 7.04; Aspergillus fumigatus [Ullah 2000]
- 7.15 (sequence calculation); Prevotella ruminicola [Mootapally 2016]

pH stability:
- the enzyme shows a recovery of 45% activity when it is preincubated at pH 3.0 and 37°C for 6 h prior to phytase assay; Bacillus sp. (in: Bacteria) [Rao 2008]
- 1-3 (retains 83% of activity at pH range 1-3); Yersinia intermedia [Huang 2006]
- 1-7 (purified recombinant His-tagged enzyme, over 50% activity remaining); Prevotella ruminicola [Mootapally 2016]
- 1.5 (enzyme loses all its activity at pH: 1.5); Yersinia pestis [Huang 2008]
- 1.5-2.5 (enzyme retains above 80% of activity after incubation at pH 2.5-8.0 for 60 min); Yersinia rohdei [Huang 2008]
- 2 (purified enzyme, retains complete activity for 120 min); Enterobacter sp. ACSS [Chanderman 2016]
- 2-12 (purified native enzyme, over 65% activity remains after 96 h); Loigolactobacillus coryniformis [Demir 2018]
- 2-6 (half-life of the enzyme at pH 2.0, 3.0, 4.0, 5.0 and 6.0 is 577.5, 433.1, 770.0, 247.5 and 91.2 min, respectively); Enterobacter sp. ACSS [Chanderman 2016]
- 2-8; Aspergillus japonicus, Aspergillus niger [Promdonkoy 2009]
- 2-9; Bacillus subtilis [Farhat 2008]
- 2.5 (4°C, 24 h, 70% loss of activity); Secale cereale [Greiner 1998]
- 2.5 (4°C, 5 days, 78% loss of original activity); Avena sativa [Greiner 1999]
- 2.5 (purified recombinant His-tagged wild-type enzyme, 37°C, half-life is 2 h (for mutant rPhyA6DB 5.4 h)); uncultured bacterium [Tan 2016]
- 2.5-8 (enzyme retains above 80% of activity after incubation at pH 2.5-8.0 for 60 min); Yersinia rohdei, Yersinia pestis [Huang 2008]
- 3 (4°C, rapid decline in activity); Secale cereale [Greiner 1998]
- 3-10 (activity is stable over a wide range of pH, more than 80% of the total activity is retained after incubation at pH 3.0-10.0 at 37°C for 60 min); Pectobacterium wasabiae [Shao 2008]
- 3-10 (more than 85% of the total activity is retained after incubation at pH 3.0 to 10.0 for 1 h); Citrobacter amalonaticus [Luo 2007]
- 3-3.5 (has little activity at pH 3.0-3.5); Aspergillus niger [Weaver 2007]
- 3-4 (purified enzyme, loss of 10% activity after 120 min); Enterobacter sp. ACSS [Chanderman 2016]
- 3-5 (after gastric incubation at pH 5.0 the phytase has retained 100% of its activity, during the gastric incubations at pH 4.0 and 3.0 phytase activity is significantly reduced); Peniophora lycii [Pontoppidan 2007]
- 3-7 (purified native enzyme is quite stable in this range); Rhodotorula mucilaginosa [Yu 2015]
- 3-8 (purified recombinant enzyme, 2 h at room temperature, completely stable); Penicillium chrysogenum [Ribeiro Correa 2015]
- 3.5 (lowest relative activity at pH 3.5); Aspergillus niger [Kim 2006]
- 3.5-10 (retains 93% of activity at pH range 3.5-10); Yersinia intermedia [Huang 2006]
- 3.5-7.5 (stable); Avena sativa [Greiner 1999]
- 4 (4°C, 10 days, less than 10% loss of activity); Secale cereale [Greiner 1998]
- 4-7.5 (4°C, stable); Secale cereale [Greiner 1998]
- 4.5-6.5 (purified enzyme, stable at); Penicillium oxalicum [Kim 2015]
- 5 (purified enzyme, loss of 30% activity after 120 min); Enterobacter sp. ACSS [Chanderman 2016]
- 6 (purified enzyme, loss of 60% activity after 120 min, and of all activity after 240 min); Enterobacter sp. ACSS [Chanderman 2016]
- 6.5-10; Bacillus sp. (in: Bacteria) [Fu 2008]
- 7 (purified recombinant His-tagged wild-type enzyme, at 60°C the half-life is 5.2 min (for mutant rPhyA6DB 14.5 min), at 80°C the half-life is 2.3 min (for mutant rPhyA6DB 7.0 min)); uncultured bacterium [Tan 2016]
- 8 (4°C, 24 h, 46% loss of activity); Secale cereale [Greiner 1998]
- 8.5 (4°C, 5 days, 78% loss of original activity); Avena sativa [Greiner 1999]

References:
[Hubel 1996] Hubel, F.; Beck, E. Maize root phytase. Purification, characterization, and localization of enzyme activity and its putative substrate (1996), Plant Physiol., 112, 1429-1436.
[Greiner 1998] Greiner, R.; Konietzny, U.; Jany, K.D. Purification and properties of a phytase from rye (1998), J. Food Biochem., 22, 143-161.
[Greiner 1999] Greiner, R.; Alminger, M.L. Purification and characterization of a phytate-degrading enzyme from germinated oat (Avena sativa) (1999), J. Sci. Food Agric., 79, 1453-1460.
[Greiner 1993] Greiner, R.; Konietzny, U.; Jany, K.D. Purification and characterization of two phytases from Escherichia coli (1993), Arch. Biochem. Biophys., 303, 107-113.
[Houde 1990] Houde, R.L.; Alli, I.; Kermasha, S. Purification and characterization of Canola seed (Brassica sp.) phytase (1990), J. Food Biochem., 14, 331-351.
[Gibson 1988] Gibson, D.M.; Ullah, A.H.J. Purification and characterization of phytase from cotyledons of germinating soybean seeds (1988), Arch. Biochem. Biophys., 260, 503-513.
[Sutardy; Buckle 1986] Sutardy; Buckle, K.A. The characteristics of soybean phytase (1986), J. Food Biochem., 10, 197-216.
[Kim 1987] Kim, H.; Eskin, N.A.M. Canola phytase: Isolation and characterization (1987), J. Food Sci., 52, 1353-1354.
[Scott 1986] Scott, J.J.; Loewus, F.A. A calcium-activated phytase from pollen of Lilium longiflorum (1986), Plant Physiol., 82, 333-335.
[Lolas 1977] Lolas, G.M.; Markakis, P. The phytase of navy beans (Phaseolus aureus) (1977), J. Food Sci., 42, 1094-1097.
[Yoshida 1975] Yoshida, T.; Tanaka, K.; Kasai, Z. Phytase activity associated with isolated aleurone particles of rice grains (1975), Agric. Biol. Chem., 39, 289-290.
[Mandal 1972] Mandal, N.C.; Burman, S.; Biswas, B.B. Isolation, purification and characterization of phytase from germinating mung beans (1972), Phytochemistry, 11, 495-502.
[Mahajan 1997] Mahajan, A.; Dua, S. Nonchemical approach for reducing antinutritional factors in rapeseed (Brassica campestris var. Toria) and characterization of enzyme phytase (1997), J. Agric. Food Chem., 45, 2504-2508.
[Laboure 1993] Laboure, A.M.; Gagnon, J.; Lescure, A.M. Purification and characterization of a phytase (myo-inositol-hexakisphosphate phosphohydrolase) accumulated in maize (Zea mays) seedlings during germination (1993), Biochem. J., 295, 413-419.
[Ramakrishnan 1979] Ramakrishnan, C.V.; Bhandari, S.D. Differential developmental pattern of acid and alkaline phytase and phosphatase activities in rat intestine (1979), Experientia, 35, 994-995.
[Lassen 2001] Lassen, S.F.; Breinholt, J.; Ostergaard, P.R.; Brugger, R.; Bischoff, A.; Wyss, M.; Fuglsang, C.C. Expression, gene cloning, and characterization of five novel phytases from four basidiomycete fungi: Peniophora lycii, Agrocybe pediades, a Ceriporia sp., and Trametes pubescens (2001), Appl. Environ. Microbiol., 67, 4701-4707.
[Tye 2002] Tye, A.J.; Siu, F.K.Y.; Leung, T.Y.C.; Lim, B.L. Molecular cloning and the biochemical characterization of two novel phytases from B. subtilis 168 and B. licheniformis (2002), Appl. Microbiol. Biotechnol., 59, 190-197.
[Ullah 2000] Ullah, A.H.; Sethumadhavan, K.; Lei, X.G.; Mullaney, E.J. Biochemical characterization of cloned Aspergillus fumigatus phytase (phyA) (2000), Biochem. Biophys. Res. Commun., 275, 279-285.
[Ullah 2002] Ullah, A.H.; Sethumadhavan, K.; Mullaney, E.J.; Ziegelhoffer, T.; Austin-Phillips, S. Cloned and expressed fungal phyA gene in alfalfa produces a stable phytase (2002), Biochem. Biophys. Res. Commun., 290, 1343-1348.
[Ullah 2003a] Ullah, A.H.J.; Sethumadhavan, K. PhyA gene product of Aspergillus ficuum and Peniophora lycii produces dissimilar phytases (2003), Biochem. Biophys. Res. Commun., 303, 463-468.
[Ullah 2003b] Ullah, A.H.; Sethumadhavan, K.; Mullaney, E.J.; Ziegelhoffer, T.; Austin-Phillips, S. Fungal phyA gene expressed in potato leaves produces active and stable phytase (2003), Biochem. Biophys. Res. Commun., 306, 603-609.
[Casey 2003] Casey, A.; Walsh, G. Purification and characterization of extracellular phytase from Aspergillus niger ATCC 9142 (2003), Bioresour. Technol., 86, 183-188.
[Vohra 2001] Vohra, A.; Satyanarayana, T. Phytase production by the yeast, Pichia anomala (2001), Biotechnol. Lett., 23, 551-554.
[Kim 2003] Kim, H.W.; Kim, Y.O.; Lee, J.H.; Kim, K.K.; Kim, Y.J. Isolation and characterization of a phytase with improved properties from Citrobacter braakii (2003), Biotechnol. Lett., 25, 1231-1234.
[Vohra 2003] Vohra, A.; Satyanarayana, T. Phytases: microbial sources, production, purification, and potential biotechnological applications (2003), Crit. Rev. Biotechnol., 23, 29-60.
[Cho 2003] Cho, J.S.; Lee, C.W.; Kang, S.H.; Lee, J.C.; Bok, J.D.; Moon, Y.S.; Lee, H.G.; Kim, S.C.; Choi, Y.J. Purification and characterization of a phytase from Pseudomonas syringae MOK1 (2003), Curr. Microbiol., 47, 290-294.
[Tseng 2000] Tseng, Y.H.; Fang, T.J.; Tseng, S.M. Isolation and characterization of a novel phytase from Penicillium simplicissimum (2000), FEMS Microbiol. Rev., 45, 121-127.
[Greiner 2002] Greiner, R. Purification and characterization of three phytases from germinated lupine seeds (Lupinus albus var. amiga) (2002), J. Agric. Food Chem., 50, 6858-6864.
[Casey 2004] Casey, A.; Walsh, G. Identification and characterization of a phytase of potential commercial interest (2004), J. Biotechnol., 110, 313-322.
[Choi 2001] Choi, Y.M.; Suh, H.J.; Kim, J.M. Purification and properties of extracellular phytase from Bacillus sp. KHU-10 (2001), J. Protein Chem., 20, 287-292.
[Hegeman 2001] Hegeman, C.E.; Grabau, E.A. A novel phytase with sequence similarity to purple acid phosphatases is expressed in cotyledons of germinating soybean seedlings (2001), Plant Physiol., 126, 1598-1608.
[Xiong 2006] Xiong, A.S.; Yao, Q.H.; Peng, R.H.; Zhang, Z.; Xu, F.; Liu, J.G.; Han, P.L.; Chen, J.M. High level expression of a synthetic gene encoding Peniophora lycii phytase in methylotrophic yeast Pichia pastoris (2006), Appl. Microbiol. Biotechnol., 72, 1039-1047.
[Sung 2005] Sung, H.G.; Shin, H.T.; Ha, J.K.; Lai, H.L.; Cheng, K.J.; Lee, J.H. Effect of germination temperature on characteristics of phytase production from barley (2005), Bioresour. Technol., 96, 1297-1303.
[Lee 2005] Lee, S.; Kim, T.; Stahl, C.H.; Lei, X.G. Expression of Escherichia coli AppA2 phytase in four yeast systems (2005), Biotechnol. Lett., 27, 327-334.
[Leenhardt 2005] Leenhardt, F.; Levrat-Verny, M.A.; Chanliaud, E.; Remesy, C. Moderate decrease of pH by sourdough fermentation is sufficient to reduce phytate content of whole wheat flour through endogenous phytase activity (2005), J. Agric. Food Chem., 53, 98-102.
[Vats 2005] Vats, P.; Banerjee, U.C. Biochemical characterisation of extracellular phytase (myo-inositol hexakisphosphate phosphohydrolase) from a hyper-producing strain of Aspergillus niger van Teighem (2005), J. Ind. Microbiol. Biotechnol., 32, 141-147.
[Kim 2006] Kim, T.; Mullaney, E.J.; Porres, J.M.; Roneker, K.R.; Crowe, S.; Rice, S.; Ko, T.; Ullah, A.H.; Daly, C.B.; Welch, R.; Lei, X.G. Shifting the pH profile of Aspergillus niger PhyA phytase to match the stomach pH enhances its effectiveness as an animal feed additive (2006), Appl. Environ. Microbiol., 72, 4397-4403.
[Weaver 2007] Weaver, J.D.; Mullaney, E.J.; Lei, X.G. Altering the substrate specificity site of Aspergillus niger PhyB shifts the pH optimum to pH 3.2 (2007), Appl. Microbiol. Biotechnol., 76, 117-122.
[Huang 2006] Huang, H.; Luo, H.; Yang, P.; Meng, K.; Wang, Y.; Yuan, T.; Bai, Y.; Yao, B. A novel phytase with preferable characteristics from Yersinia intermedia (2006), Biochem. Biophys. Res. Commun., 350, 884-889.
[Hoiberg-Nielsen 2006] Hoiberg-Nielsen, R.; Fuglsang, C.C.; Arleth, L.; Westh, P. Interrelationships of glycosylation and aggregation kinetics for Peniophora lycii phytase (2006), Biochemistry, 45, 5057-5066.
[Elkhalil 2007] Elkhalil, E.A.; Maenner, K.; Borriss, R.; Simon, O. In vitro and in vivo characteristics of bacterial phytases and their efficacy in broiler chickens (2007), Br. Poult. Sci., 48, 64-70.
[Luo 2007] Luo, H.; Huang, H.; Yang, P.; Wang, Y.; Yuan, T.; Wu, N.; Yao, B.; Fan, Y. A novel phytase appA from Citrobacter amalonaticus CGMCC 1696: gene cloning and overexpression in Pichia pastoris (2007), Curr. Microbiol., 55, 185-192.
[Vats 2006] Vats, P.; Banerjee, U.C. Catalytic characterization of phytase (myo-inositolhexakisphosphate phosphohydrolase) from Aspergillus niger van Teighem: Glycosylation pattern, kinetics and molecular properties (2006), Enzyme Microb. Technol., 39, 596-600.
[Oh 2007] Oh, N.; Lee, B.H. Phytase properties from Bifidobacterium animalis (2007), Food Sci. Biotechnol., 16, 580-583.
[Bohn 2007] Bohn, L.; Josefsen, L.; Meyer, A.S.; Rasmussen, S.K. Quantitative analysis of phytate globoids isolated from wheat bran and characterization of their sequential dephosphorylation by wheat phytase (2007), J. Agric. Food Chem., 55, 7547-7552.
[Pontoppidan 2007] Pontoppidan, K.; Pettersson, D.; Sandberg, A. Peniophora lycii phytase is stabile and degrades phytate and solubilises minerals in vitro during simulation of gastrointestinal digestion in the pig (2007), J. Sci. Food Agric., 87, 2700-2708.
[Dionisio 2007] Dionisio, G.; Holm, P.B.; Brinch-Pedersen, H. Wheat (Triticum aestivum L.) and barley (Hordeum vulgare L.) multiple inositol polyphosphate phosphatases (MINPPs) are phytases expressed during grain filling and germination (2007), Plant Biotechnol. J., 5, 325-338.
[Ragon 2008] Ragon, M.; Neugnot-Roux, V.; Chemardin, P.; Moulin, G.; Boze, H. Molecular gene cloning and overexpression of the phytase from Debaryomyces castellii CBS 2923 (2008), Protein Expr. Purif., 58, 275-283.
[Li 2008] Li, X.; Chi, Z.; Liu, Z.; Yan, K.; Li, H. Phytase production by a marine yeast Kodamea ohmeri BG3 (2008), Appl. Biochem. Biotechnol., 149, 183-193.
[Fu 2008] Fu, S.; Sun, J.; Qian, L.; Li, Z. Bacillus phytases: present scenario and future perspectives (2008), Appl. Biochem. Biotechnol., 151, 1-8.
[Huang 2009] Huang, H.; Shi, P.; Wang, Y.; Luo, H.; Shao, N.; Wang, G.; Yang, P.; Yao, B. Gene diversity of beta-propeller phytase in the intestinal contents of grass carp insight into the major phosphorus release from phytate in nature (2009), Appl. Environ. Microbiol., 75, 1508-1516.
[Kim 2008] Kim, M.S.; Weaver, J.D.; Lei, X.G. Assembly of mutations for improving thermostability of Escherichia coli AppA2 phytase (2008), Appl. Microbiol. Biotechnol., 79, 751-758.
[Huang 2008] Huang, H.; Luo, H.; Wang, Y.; Fu, D.; Shao, N.; Wang, G.; Yang, P.; Yao, B. A novel phytase from Yersinia rohdei with high phytate hydrolysis activity under low pH and strong pepsin conditions (2008), Appl. Microbiol. Biotechnol., 80, 417-426.
[Promdonkoy 2009] Promdonkoy, P.; Tang, K.; Sornlake, W.; Harnpicharnchai, P.; Kobayashi, R.S.; Ruanglek, V.; Upathanpreecha, T.; Vesaratchavest, M.; Eurwilaichitr, L.; Tanapongpipat, S. Expression and characterization of Aspergillus thermostable phytases in Pichia pastoris (2009), FEMS Microbiol. Lett., 290, 18-24.
[Pavlova 2008] Pavlova, K.; Gargova, S.; Hristozova, T.; Tankova, Z. Phytase from antarctic yeast strain Cryptococcus laurentii AL27 (2008), Folia Microbiol. (Praha), 53, 29-34.
[Oomah 2008] Oomah, B.D.; Blanchard, C.; Balasubramanian, P. Phytic acid, phytase, minerals, and antioxidant activity in Canadian dry bean (Phaseolus vulgaris L.) cultivars (2008), J. Agric. Food Chem., 56, 11312-11319.
[Ullah 2008a] Ullah, A.H.; Sethumadhavan, K.; Mullaney, E.J. Salt effect on the pH profile and kinetic parameters of microbial phytases (2008), J. Agric. Food Chem., 56, 3398-3402.
[Ullah 2008b] Ullah, A.H.; Sethumadhavan, K.; Mullaney, E.J. Unfolding and refolding of Aspergillus niger PhyB phytase: role of disulfide bridges (2008), J. Agric. Food Chem., 56, 8179-8183.
[Rao 2008] Rao, D.E.; Rao, K.V.; Reddy, V.D. Cloning and expression of Bacillus phytase gene (phy) in Escherichia coli and recovery of active enzyme from the inclusion bodies (2008), J. Appl. Microbiol., 105, 1128-1137.
[Singh 2008] Singh, B.; Satyanarayana, T. Phytase production by Sporotrichum thermophile in a cost-effective cane molasses medium in submerged fermentation and its application in bread (2008), J. Appl. Microbiol., 105, 1858-1865.
[Correia 2008] Correia, I.; Aksu, S.; Adao, P.; Pessoa, J.C.; Sheldon, R.A.; Arends, I.W. Vanadate substituted phytase: Immobilization, structural characterization and performance for sulfoxidations (2008), J. Inorg. Biochem., 102, 318-329.
[Shao 2008] Shao, N.; Huang, H.; Meng, K.; Luo, H.; Wang, Y.; Yang, P.; Yao, B. Cloning, expression, and characterization of a new phytase from the phytopathogenic bacterium Pectobacterium wasabiae DSMZ 18074 (2008), J. Microbiol. Biotechnol., 18, 1221-1226.
[Farhat 2008] Farhat, A.; Chouayekh, H.; Ben Farhat, M.; Bouchaala, K.; Bejar, S. Gene cloning and characterization of a thermostable phytase from Bacillus subtilis US417 and assessment of its potential as a feed additive in comparison with a commercial enzyme (2008), Mol. Biotechnol., 40, 127-135.
[Watanabe 2009] Watanabe, T.; Ikeda, H.; Masaki, K.; Fujii, T.; Iefuji, H. Cloning and characterization of a novel phytase from wastewater treatment yeast Hansenula fabianii J640 and expression in Pichia pastoris (2009), J. Biosci. Bioeng., 108, 225-230.
[Fu 2011] Fu, D.; Li, Z.; Huang, H.; Yuan, T.; Shi, P.; Luo, H.; Meng, K.; Yang, P.; Yao, B. Catalytic efficiency of HAP phytases is determined by a key residue in close proximity to the active site (2011), Appl. Microbiol. Biotechnol., 90, 1295-1302.
[Dionisio 2011] Dionisio, G.; Madsen, C.; Holm, P.; Welinder, K.; Jorgensen, M.; Stoger, E.; Arcalis, E.; Brinch-Pedersen, H. Cloning and characterization of purple acid phosphatase phytases from wheat, barley, maize, and rice (2011), Plant Physiol., 156, 1087-1100.
[Ariza 2013] Ariza, A.; Moroz, O.V.; Blagova, E.V.; Turkenburg, J.P.; Waterman, J.; Roberts, S.M.; Vind, J.; Sj?holm, C.; Lassen, S.F.; De Maria, L.; Glitsoe, V.; Skov, L.K.; Wilson, K.S. Degradation of phytate by the 6-phytase from Hafnia alvei: a combined structural and solution study (2013), PLoS ONE, 8, e65062.
[Chanderman 2016] Chanderman, A.; Puri, A.; Permaul, K.; Singh, S. Production, characteristics and applications of phytase from a rhizosphere isolated Enterobacter sp. ACSS (2016), Bioprocess Biosyst. Eng., 39, 1577-1587 .
[Pal Roy 2017] Pal Roy, M.; Datta, S.; Ghosh, S. A novel extracellular low-temperature active phytase from Bacillus aryabhattai RS1 with potential application in plant growth (2017), Biotechnol. Prog., 33, 633-641 .
[Garcia-Mantrana 2016] Garcia-Mantrana, I.; Yebra, M.J.; Haros, M.; Monedero, V. Expression of bifidobacterial phytases in Lactobacillus casei and their application in a food model of whole-grain sourdough bread (2016), Int. J. Food Microbiol., 216, 18-24 .
[Cizeikiene 2015] Cizeikiene, D.; Juodeikiene, G.; Bartkiene, E.; Damasius, J.; Paskevicius, A. Phytase activity of lactic acid bacteria and their impact on the solubility of minerals from wholemeal wheat bread (2015), Int. J. Food Sci. Nutr., 66, 736-742 .
[Yu 2015] Yu, P.; Wang, X.T.; Liu, J.W. Purification and characterization of a novel cold-adapted phytase from Rhodotorula mucilaginosa strain JMUY14 isolated from Antarctic (2015), J. Basic Microbiol., 55, 1029-1039 .
[Kim 2015] Kim, B.H.; Lee, J.Y.; Lee, P.C. Purification, sequencing and evaluation of a divergent phytase from Penicillium oxalicum KCTC6440 (2015), J. Gen. Appl. Microbiol., 61, 117-123 .
[Graminho 2015] Graminho, E.R.; Takaya, N.; Nakamura, A.; Hoshino, T. Purification, biochemical characterization, and genetic cloning of the phytase produced by Burkholderia sp. strain a13 (2015), J. Gen. Appl. Microbiol., 61, 15-23 .
[Tan 2015] Tan, H.; Wu, X.; Xie, L.; Huang, Z.; Gan, B.; Peng, W. Cloning, overexpression, and characterization of a metagenome-derived phytase with optimal activity at low pH (2015), J. Microbiol. Biotechnol., 25, 930-935 .
[Tan 2016] Tan, H.; Miao, R.; Liu, T.; Cao, X.; Wu, X.; Xie, L.; Huang, Z.; Peng, W.; Gan, B. Enhancing the thermal resistance of a novel acidobacteria-derived phytase by engineering of disulfide bridges (2016), J. Microbiol. Biotechnol., 26, 1717-1722 .
[Mootapally 2016] Mootapally, C.; Nathani, N.; Patel, A.; Jakhesara, S.; Joshi, C. Mining of ruminant microbial phytase (RPHY1) from metagenomic data of Mehsani buffalo breed identification, gene cloning, and characterization (2016), J. Mol. Microbiol. Biotechnol., 26, 252-260 .
[Ribeiro Correa 2015] Ribeiro Correa, T.; de Queiroz, M.; de Araujo, E. Cloning, recombinant expression and characterization of a new phytase from Penicillium chrysogenum (2015), Microbiol. Res., 170, 205-212 .
[Fakhravar 2018] Fakhravar, A.; Hesampour, A. Rational design-based engineering of a thermostable phytase by site-directed mutagenesis (2018), Mol. Biol. Rep., 45, 2053-2061 .
[Demir 2018] Demir, Y.; Dikbas, N.; Beydemir, S. Purification and biochemical characterization of phytase enzyme from Lactobacillus coryniformis (MH121153) (2018), Mol. Biotechnol., 60, 783-790 .
[Holme 2017] Holme, I.; Dionisio, G.; Madsen, C.; Brinch-Pedersen, H. Barley HvPAPhy_a as transgene provides high and stable phytase activities in mature barley straw and in grains (2017), Plant Biotechnol. J., 15, 415-422 .
[Pal Roy 2016] Pal Roy, M.; Mazumdar, D.; Dutta, S.; Saha, S.P.; Ghosh, S. Cloning and expression of phytase appA gene from Shigella sp. CD2 in Pichia pastoris and comparison of properties with recombinant enzyme expressed in E. coli (2016), PLoS ONE, 11, e0145745 .
[Lee 2015] Lee, S.; Cho, J.; Bok, J.; Kang, S.; Choi, Y.; Lee, P. Characterization, gene cloning, and sequencing of a fungal phytase, PhyA, from Penicillium oxalicum PJ3 (2015), Prep. Biochem. Biotechnol., 45, 336-347 .
[Niu 2017] Niu, C.; Yang, P.; Luo, H.; Huang, H.; Wang, Y.; Yao, B. Engineering the residual side chains of HAP phytases to improve their pepsin resistance and catalytic efficiency (2017), Sci. Rep., 7, 42133 .